MNXR191768: reaction in the MetaNetX namespace

Reaction: (2R)-2-hydroxy-4-(methylsulfanyl)butanoate (MNXM1364571) + NADP(+) (MNXM5) = H(+) (MNXM1) + 4-methylsulfanyl-2-oxobutanoate (MNXM276) + NADPH (MNXM738702)
Mass and charge balanced.
EC numbers: 1.1.1.M69

The same reaction in each source database:
- MetaCyc RXN-9753: (2R)-2-hydroxy-4-(methylsulfanyl)butanoate + NADP+ <= 4-(methylsulfanyl)-2-oxobutanoate + NADPH + H+
- Rhea 64468: (2R)-2-hydroxy-4-(methylsulfanyl)butanoate + NADP(+) = 4-methylsulfanyl-2-oxobutanoate + NADPH + H(+)
